Pathway figure: Dysregulation of the cell cycle pathway during tumor progression
Paper: Molecular pathways undergoing dramatic transcriptomic changes during tumor development in the human colon. Rosalia Maglietta, et al. BMC Cancer. 2012;12:608-608. PMC3541196, F3
Possible Homo sapiens genes, matched automatically to the figure's text: E2F1, RBL1, CDKN2A, CCNH, CCND1, CCND2, CCNA1, CCND3, CDKN2C, CDKN2D, CCNB1, CCNE1, CDC25A, TFDP1, CDKN1B, CDK2, CDK4, CDKN2B, RB1, CDK6, CDK7, CDKN1A

Caption: Dysregulation of the cell cycle pathway during tumor progression. Expression levels for the 22 Biocarta cell cycle genes in each tumor stage-specific data subset―SPLs (A), LPLs (B), and CRCs (C)―were compared with those in the normal mucosa (N) data set using two-sample t-test. Each graph contains 22 nodes representing the genes in the pathway (white, yellow, and blue rectangles, and yellow ellipses) plus a node for each tumor-stage being analyzed (green rectangles; those outlined in red represent the stage considered in the panel). Yellow and blue rectangles: genes displaying tumor-associated upregulation or downregulation, respectively, in the stage represented in the panel; white rectangles: genes that were also dysregulated in at least one of the other two stages; yellow ellipses: cell-cycle genes that displayed no tumor-related dysregulation at any of the three stages. The connection matrix used for the graph was a sparse square matrix of order 25 where 1 indicates connection between nodes and 0 indicates no connection. Black lines: connection between a gene node and tumor-stage node (i.e., tumor-related up- or downregulation of the gene at that stage).
